Compound: N-Isopropylammelide
KEGG compound C06553

Properties:
Formula: C6H10N4O2
Exact mass: 170.0804
Mol weight: 170.17

Reactions:
Hydroxyatrazine + H2O <=> N-Isopropylammelide + Ethylamine (R05559, EC 3.5.4.43)
N-Isopropylammelide + H2O <=> Cyanuric acid + Isopropylamine (R05560, EC 3.5.4.42)

Pathways:
Atrazine degradation (map00791)
Metabolic pathways (map01100)
Microbial metabolism in diverse environments (map01120)

Cross-references:
CAS: 35200-63-6
PubChem: 8782
NIKKAJI: J1.190.495E
